Reaction: H2O:plastoquinone reductase (light-dependent)
KEGG reaction R09503

## Equation
2 H2O + 2 Plastoquinone + 4 hn <=> Oxygen + 2 Plastoquinol

## Compounds
  H2O (C00001, H2O)
  Oxygen (C00007, O2)
  hn (C00205)
  Plastoquinone (C02061, C8H8O2(C5H8)n)
  Plastoquinol (C16693, C8H10O2(C5H8)n)

## Substrate-product pairs
  Plastoquinone / Plastoquinol (RC01002)

## Pathways
  Metabolic pathways (map01100)

## Modules
  Photosystem II (M00161)

## Enzymes
  photosystem II (EC 1.10.3.9)

## Orthologs
  photosystem II P680 reaction center D1 protein (psbA, K02703): Arabidopsis psbA
  photosystem II P680 reaction center D2 protein (psbD, K02706): Arabidopsis psbD

## Cross-references
  RHEA: 36362
